Pathway: glycogen biosynthesis
Organism: Pseudomonas fluorescens (strain ATCC BAA-477 / NRRL B-23932 / Pf-5)

Class: Glycan biosynthesis

Member: Glycogen synthase, gene glgA (PFL_2887), UniProt Q4KCP0, EC 2.4.1.21
  [(1->4)-alpha-D-glucosyl](n) + ADP-alpha-D-glucose = [(1->4)-alpha-D-glucosyl](n+1) + ADP + H(+) [RHEA:18189]
  Function: Synthesizes alpha-1,4-glucan chains using ADP-glucose.
  Evidence for the pathway: by sequence model
Member: 1,4-alpha-glucan branching enzyme GlgB, gene glgB (PFL_2874), UniProt Q4KCQ3, EC 2.4.1.18
  Transfers a segment of a (1->4)-alpha-D-glucan chain to a primary hydroxy group in a similar glucan chain.
  Evidence for the pathway: by sequence model
